fenbendazole S-oxide (cpd33118) in ModelSEED biochemistry

formula C15H13N3O3S, charge 0, mass 315.346; SMILES COC(=O)Nc1nc2cc(S(=O)c3ccccc3)ccc2[nH]1; InChIKey BEZZFPOZAYTVHN-UHFFFAOYSA-N

Synonyms: (5-(phenylsulfinyl)-1H-benzimidazol-2-yl)carbamic acid methyl ester; 5-(phenylsulfinyl)-2-benzimidazolecarbamic acid methyl ester; 5-phenylsulfinyl-2-carbomethoxyaminobenzimidazole; Fenbendazole sulfoxide; OFDZ; fenbendazole sulfoxide; methyl [5-(phenylsulfinyl)-1H-benzimidazol-2-yl]carbamate

MetaCyc CPD-20526; ChEBI 35812

Formed in:
- O2 + Reduced flavin + fenbendazole <=> H2O + H+ + Flavin + fenbendazole S-oxide (rxn46828)
- O2 + fenbendazole + reduced [NADPH--hemoprotein reductase] <=> H2O + H+ + fenbendazole S-oxide + oxidized [NADPH--hemoprotein reductase] (rxn53991)